One subsystem of iCstr1054FB23 (BioModels MODEL2304270001), a genome-scale metabolic model of Corynebacterium striatum: 8 reactions and 11 genes.

reaction | equation | compartment | EC | gene rule | PMID
3 4 dihydroxyphenylacetate 2 3 dioxygenase | 3-4-Dihydroxyphenylacetate + O2 → 2-Hydroxy-5-carboxymethylmuconate-Semialdehyde + H+ | default | 1.13.11.15 | - | -
4 carboxy 2 hydroxymuconate 6 semialdehyde dehydrogenase | 2-Hydroxy-5-carboxymethylmuconate-Semialdehyde + H2O + NAD+ → 5-Carboxymethyl-2-hydroxymuconate + 2 H+ + NADH | default | 1.1.1.312, 1.2.1.60 | I6I11_08960 | -
5 carboxymethyl 2 hydroxymuconate delta isomerase | 5-Carboxymethyl-2-hydroxymuconate → 5-Carboxy-2-oxohept-3-enedioate | default | 5.3.3.10 | - | -
2-oxo-hept-3-ene-1,7-dioate hydratase | 2-Oxohept-3-ene-1,7-dioate + H2O → 2,4-Dihydroxyhept-2-enedioate | default | 4.2.1.- | I6I11_08950 | -
2,4-dihydroxyhept-2-ene-1,7-dioic acid aldolase | 2,4-Dihydroxyhept-2-enedioate → Pyruvate + Succinic semialdehyde | default | 4.1.2.52 | I6I11_08945 | -
Succinate-semialdehyde dehydrogenase (NAD) | H2O + NAD+ + Succinic semialdehyde → 2 H+ + NADH + Succinate | default | 1.2.1.16, 1.2.1.24 | I6I11_08940 or I6I11_12850 or I6I11_12860 or I6I11_00815 | -
Succinate-semialdehyde dehydrogenase (NADP) | H2O + NADP+ + Succinic semialdehyde → 2 H+ + NADPH + Succinate | default | 1.2.1.16, 1.2.1.79 | I6I11_08940 or I6I11_09890 or I6I11_12850 or I6I11_12860 or I6I11_00815 | -
Tyrosine transaminase | 2-Oxoglutarate + L-Tyrosine ⇌ 3-(4-Hydroxyphenyl)pyruvate + L-Glutamate | default | 2.6.1.1, 2.6.1.5, 2.6.1.57, 2.6.1.9 | I6I11_07460 or I6I11_12095 or I6I11_12780 | -

Genes: I6I11_08960, I6I11_08945, I6I11_08950, I6I11_08940, I6I11_12850, I6I11_12860, I6I11_00815, I6I11_09890, I6I11_07460, I6I11_12095, I6I11_12780

Subsystem: Tyrosine metabolism